Curated chemical-gene interactions, Comparative Toxicogenomics Database
Organism: Homo sapiens

The compound results in decreased activity of protein:
- CYP2B6, CYP2C9, CYP2D6, CYP3A4 (PMID 30138636)

The compound affects the activity of protein:
- CYP2E1 (PMID 30138636)

Interactions in context:
- [Arsenic Trioxide co-treated with the compound] results in decreased expression of AGRN mRNA (PMID 39223679)
- [Arsenic Trioxide co-treated with the compound] results in increased expression of ATP6V1H mRNA (PMID 39223679)
- [Arsenic Trioxide co-treated with the compound] results in increased expression of BAK1 protein (PMID 39223679)
- [cordycepin co-treated with the compound] results in increased expression of BAX protein (PMID 33014856)
- GRB10 protein promotes the reaction [[Arsenic Trioxide co-treated with the compound] results in increased expression of BAX protein] (PMID 39223679)
- [Arsenic Trioxide co-treated with the compound] results in decreased expression of BCL2 protein (PMID 39223679)
- [cordycepin co-treated with the compound] results in decreased expression of BCL2 protein (PMID 33014856)
- GRB10 protein promotes the reaction [[Arsenic Trioxide co-treated with the compound] results in decreased expression of BCL2 protein] (PMID 39223679)
- [Arsenic Trioxide co-treated with the compound] results in increased expression of BID protein (PMID 39223679)
- [Arsenic Trioxide co-treated with the compound] results in decreased expression of BMP1 mRNA (PMID 39223679)
- [Arsenic Trioxide co-treated with the compound] results in increased cleavage of CASP3 protein (PMID 39223679)
- [cordycepin co-treated with the compound] results in decreased expression of CASP3 protein (PMID 33014856)
- [cordycepin co-treated with the compound] results in increased cleavage of CASP3 protein (PMID 33014856)
- GRB10 protein promotes the reaction [[Arsenic Trioxide co-treated with the compound] results in increased cleavage of CASP3 protein] (PMID 39223679)
- [Arsenic Trioxide co-treated with the compound] results in increased cleavage of CASP7 protein (PMID 39223679)
- GRB10 protein promotes the reaction [[Arsenic Trioxide co-treated with the compound] results in increased cleavage of CASP9 protein] (PMID 39223679)
- [Arsenic Trioxide co-treated with the compound] results in increased expression of CTNNA2 mRNA (PMID 39223679)
- [Arsenic Trioxide co-treated with the compound] results in decreased expression of CTNNB1 protein (PMID 39223679)
- GRB10 protein promotes the reaction [[Arsenic Trioxide co-treated with the compound] results in decreased expression of CTNNB1 protein] (PMID 39223679)
- [Arsenic Trioxide co-treated with the compound] results in decreased expression of DCN mRNA (PMID 39223679)
- [Arsenic Trioxide co-treated with the compound] results in decreased expression of DEPTOR mRNA (PMID 39223679)
- [Arsenic Trioxide co-treated with the compound] results in decreased expression of EIF4E1B mRNA (PMID 39223679)
- [Arsenic Trioxide co-treated with the compound] results in decreased expression of FN1 mRNA (PMID 39223679)
- [Arsenic Trioxide co-treated with the compound] results in increased expression of FNIP1 mRNA (PMID 39223679)
- [Arsenic Trioxide co-treated with the compound] results in increased expression of GRB10 mRNA (PMID 39223679)
- [Arsenic Trioxide co-treated with the compound] results in increased expression of GRB10 protein (PMID 39223679)
- GRB10 protein promotes the reaction [[Arsenic Trioxide co-treated with the compound] results in decreased expression of MYC protein] (PMID 39223679)
- GRB10 protein promotes the reaction [[Arsenic Trioxide co-treated with the compound] results in decreased phosphorylation of GSK3B protein] (PMID 39223679)
- GRB10 protein promotes the reaction [[Arsenic Trioxide co-treated with the compound] results in decreased phosphorylation of MTOR protein] (PMID 39223679)
- GRB10 protein promotes the reaction [[Arsenic Trioxide co-treated with the compound] results in increased cleavage of PARP1 protein] (PMID 39223679)
- [Arsenic Trioxide co-treated with the compound] results in decreased phosphorylation of GSK3B protein (PMID 39223679)
- [Arsenic Trioxide co-treated with the compound] results in decreased expression of ID3 mRNA (PMID 39223679)
- [Arsenic Trioxide co-treated with the compound] results in increased expression of INHBC mRNA (PMID 39223679)
- [Arsenic Trioxide co-treated with the compound] results in decreased expression of KDR mRNA (PMID 39223679)
- [Arsenic Trioxide co-treated with the compound] results in decreased expression of KDR protein (PMID 39223679)
- [cordycepin co-treated with the compound] results in decreased expression of KDR protein (PMID 33014856)
- [Arsenic Trioxide co-treated with the compound] results in decreased expression of LLGL2 mRNA (PMID 39223679)
- [Arsenic Trioxide co-treated with the compound] results in decreased expression of MMP9 protein (PMID 39223679)
- [Arsenic Trioxide co-treated with the compound] results in decreased phosphorylation of MTOR protein (PMID 39223679)
- [Arsenic Trioxide co-treated with the compound] results in decreased expression of MYC protein (PMID 39223679)
- [Arsenic Trioxide co-treated with the compound] results in decreased expression of NBL1 mRNA (PMID 39223679)
- [Arsenic Trioxide co-treated with the compound] results in decreased expression of NKD1 mRNA (PMID 39223679)
- [Arsenic Trioxide co-treated with the compound] results in increased cleavage of PARP1 protein (PMID 39223679)
- [Arsenic Trioxide co-treated with the compound] results in increased expression of PPP2R2C mRNA (PMID 39223679)
- [Arsenic Trioxide co-treated with the compound] results in increased expression of RRAGC mRNA (PMID 39223679)
- [Arsenic Trioxide co-treated with the compound] results in increased expression of SNAI2 mRNA (PMID 39223679)
- [Arsenic Trioxide co-treated with the compound] results in decreased expression of TGFB2 mRNA (PMID 39223679)
- [Arsenic Trioxide co-treated with the compound] results in decreased expression of TGFB3 mRNA (PMID 39223679)
- [Arsenic Trioxide co-treated with the compound] results in decreased expression of TGFBR2 mRNA (PMID 39223679)
- [Arsenic Trioxide co-treated with the compound] results in increased expression of THBS1 mRNA (PMID 39223679)
- [Arsenic Trioxide co-treated with the compound] results in increased expression of TNFRSF1A mRNA (PMID 39223679)
- [cordycepin co-treated with the compound] results in decreased expression of VEGFA protein (PMID 33014856)
- [Arsenic Trioxide co-treated with the compound] results in decreased expression of WNT10B mRNA (PMID 39223679)
- [Arsenic Trioxide co-treated with the compound] results in decreased expression of WNT11 mRNA (PMID 39223679)
- [Arsenic Trioxide co-treated with the compound] results in decreased expression of WNT2B mRNA (PMID 39223679)
- [Arsenic Trioxide co-treated with the compound] results in decreased expression of WNT7B mRNA (PMID 39223679)

Effects on cell and tissue processes:
- [Arsenic Trioxide co-treated with the compound] results in increased negative regulation of cell migration, in Lung, Cell Line, Tumor (PMID 39223679)
- [cordycepin co-treated with the compound] results in increased negative regulation of cell migration, in Lung, Cell Line, Tumor, A549 Cells (PMID 33014856)
- [Arsenic Trioxide co-treated with the compound] results in increased negative regulation of cell population proliferation, in Lung, Cell Line, Tumor (PMID 39223679)
- [cordycepin co-treated with the compound] results in increased negative regulation of cell population proliferation, in Lung, Cell Line, Tumor, A549 Cells (PMID 33014856)
- GRB10 protein promotes the reaction [[Arsenic Trioxide co-treated with the compound] results in increased negative regulation of cell population proliferation], in Lung, Cell Line, Tumor (PMID 39223679)
- [Arsenic Trioxide co-treated with the compound] results in increased negative regulation of protein kinase B signaling, in Lung, Cell Line, Tumor (PMID 39223679)
- GRB10 protein promotes the reaction [[Arsenic Trioxide co-treated with the compound] results in increased negative regulation of protein kinase B signaling], in Lung, Cell Line, Tumor (PMID 39223679)
- [Arsenic Trioxide co-treated with the compound] results in increased positive regulation of apoptotic process, in Lung, Cell Line, Tumor (PMID 39223679)
- [cordycepin co-treated with the compound] results in increased positive regulation of apoptotic process, in Lung, Cell Line, Tumor, A549 Cells (PMID 33014856)
- GRB10 protein promotes the reaction [[Arsenic Trioxide co-treated with the compound] results in increased positive regulation of apoptotic process], in Lung, Cell Line, Tumor (PMID 39223679)
- GRB10 protein promotes the reaction [[Arsenic Trioxide co-treated with the compound] results in increased positive regulation of cell migration], in Lung, Cell Line, Tumor (PMID 39223679)
- [cordycepin co-treated with the compound] results in increased positive regulation of G0 to G1 transition, in Lung, Cell Line, Tumor, A549 Cells (PMID 33014856)

Compound: apatinib (MeSH C553458)
